Relations of Homo sapiens KCP in Comparative Toxicogenomics Database, through Pathway Commons
This database curates links between chemicals and genes. Its gene-to-gene pairs are inferred by rule, often only because both genes are linked to the same chemical, so the cited papers may not show a direct effect.

KCP has its expression controlled by NOG [PMID 27188386].
KCP is affected by Glyphosate [PMID 35377194]; N(alpha)-methyl-L-tryptophan [PMID 31054353]; Resveratrol [PMID 23557933]; aflatoxin B1 [PMID 30157460]; arsenite(3-) [PMID 23974009]; benzo[a]pyrene [PMID 20064835, 27901495, 32234424, 34015484]; bisphenol A [PMID 31601247]; cadmium dichloride [PMID 26472689]; cisplatin [PMID 27392435]; dorsomorphin [PMID 27188386]; formaldehyde [PMID 23649840]; gold molecular entity [PMID 34973136]; paracetamol [PMID 22230336]; phenylmercury acetate [PMID 26272509, 27188386]; sodium arsenite [PMID 34032870]; valproic acid [PMID 29154799].